Reaction: D-Serine <-> Pyruvate + NH3 (SABIO-RK)

Delftia sp.: D-serine ammonia-lyase (EC 4.3.1.18), dthadh (B2DFG5). Source: Purification, characterization and amino acid sequence of a novel enzyme, D-threo-3-hydroxyaspartate dehydratase, from Delftia sp. HT23 (PMID 20843822).
  - D-Serine => Pyruvate + NH3; rate law Michaelis-Menten; kcat 0.89 s^-1, Km(D-Serine) 0.00015 M, kcat/Km(D-Serine) 5910 M^-1 s^-1
Escherichia coli: diaminopropionate ammonia-lyase (EC 4.3.1.15), ygeX (P66899). Source: Characterization of recombinant diaminopropionate ammonia-lyase from Escherichia coli and Salmonella typhimurium (PMID 12821154).
  - D-Serine => Pyruvate + NH3; rate law Michaelis-Menten; recombinant; pH 7.5, 37 °C; kcat 1.6 s^-1, kcat/Km(D-Serine) 2220 M^-1 s^-1, Vmax 3.733e-05 ± 3.333e-06 mol s^-1 g^-1, Km(D-Serine) 0.00072 ± 0.00015 M, concentration(D-Serine) 0 to 0.001 M
Saccharomyces cerevisiae: D-serine ammonia-lyase (EC 4.3.1.18).
  - D-Serine => NH3 + Pyruvate; recombinant; pH 8, 30 °C; concentration(D-Serine) 0.0002 to 0.01 M, concentration(unknown compound) 0.0015 mg/ml, kcat 13.1 s^-1, Km(D-Serine) 0.00039 M
Saccharomyces cerevisiae: D-serine ammonia-lyase (EC 4.3.1.18), DSD1 (P53095). Source: A novel zinc-dependent D-serine dehydratase from Saccharomyces cerevisiae (PMID 17937657).
  - D-Serine => Pyruvate + NH3; recombinant; pH 8, 30 °C; concentration(unknown compound) 0.0015 mg/ml, Km(D-Serine) 0.00019 M, concentration(D-Serine) 0.0002 to 0.01 M, kcat 1.67 s^-1
  - D-Serine => NH3 + Pyruvate; cofactor Zn2+; recombinant; pH 8, 30 °C; kcat 12.5 s^-1, concentration(Zn2+) 2.5e-06 M, concentration(D-Serine) 0.0002 to 0.01 M, Km(D-Serine) 0.00048 M, concentration(unknown compound) 0.0015 mg/ml
Salmonella typhimurium: diaminopropionate ammonia-lyase (EC 4.3.1.15), dpaL (P40817). Source: Characterization of recombinant diaminopropionate ammonia-lyase from Escherichia coli and Salmonella typhimurium (PMID 12821154).
  - D-Serine => Pyruvate + NH3; rate law Michaelis-Menten; recombinant; pH 7.5, 37 °C; kcat 3.3 s^-1, Km(D-Serine) 0.000285 ± 0.0002 M, Vmax 7.55e-05 ± 1.667e-05 mol s^-1 g^-1, kcat/Km(D-Serine) 1.17e+04 M^-1 s^-1, concentration(D-Serine) 0 to 0.001 M